CLTCL1: pathway-derived functional interactions
Reactome functional interaction network. Organism: Homo sapiens.

- CLTCL1 is acted on by [activation] ARF6, ARFGAP1.
- CLTCL1 is functionally linked, without direction, to [same complex, shared input] AAK1, ACTR2, ACTR3, ADRB2, AGFG1, AMPH, AP2A1, AP2A2, AP2B1, AP2M1, AP2S1, APOB, AREG, ARPC1A, ARPC2, ARPC3, ARPC4, ARPC5, ARRB1, ARRB2, AVP, AVPR2, BIN1, BTC, CBL, CD3D, CD3G, CD4, CFTR, CHRM2, CLTA, CLTB, CLTC, CTTN, DAB2, DNAJC6, DNM2, DVL2, EGF, EGFR, EPGN, EPS15L1, EREG, FCHO1, FCHO2, FNBP1, FNBP1L, FZD4, GAK, GRB2, HBEGF, HGS, HIP1, HIP1R, HSPA8, IGF2R, IL7R, ITSN1, KIAA0319, LDLR, LDLRAP1, LRP2, M6PR, NECAP1, OCRL, PACSIN2, PICALM, PIK3C2A, REPS1, REPS2, RPS27A, SCARB2, SGIP1, SH3GL2, SH3KBP1, SLC18A3, SLC2A8, SNX9, STAM, STAM2, STON2, SYNJ1, SYNJ2, SYT1, SYT2, SYT9, TF, TFRC, TGFA, TGOLN2, TRIP10, UBA52, UBB, UBC, VAMP2, VAMP3, VAMP4, VAMP7, VAMP8, WASL, WNT5A.
- CLTCL1 is inhibited by (-) [inhibition, same complex, shared input] EPN1, EPN2, EPS15.
- CLTCL1 is inhibited by (-) [inhibition] UBQLN2.